Pathway: heme O biosynthesis
Organism: Synechococcus sp. (strain CC9311)

Class: Porphyrin-containing compound metabolism

Sub-pathway: heme O from protoheme
Step 1 of 1: Protoheme IX farnesyltransferase, gene ctaB (sync_2129), UniProt Q0I891, EC 2.5.1.141
  heme b + (2E,6E)-farnesyl diphosphate + H2O = Fe(II)-heme o + diphosphate [RHEA:28070]
  Location: Cell inner membrane; Multi-pass membrane protein
  Function: Converts heme B (protoheme IX) to heme O by substitution of the vinyl group on carbon 2 of heme B porphyrin ring with a hydroxyethyl farnesyl side group.
  Evidence for the pathway: by sequence model
